Organism: Homo sapiens

Complexes listed under this subunit:
IFIT3 x2, [this subunit] x2 [PDB; PDB:6c6k]
[this subunit] x2 [PDB; PDB:4hou, PDB:5w5h, PDB:5w5i]

Subunit: IFIT1